A compound

Properties
* Formula: C4H7NO4(C10H17N5O4)n

Reactions
* ATP + [L-Asp(4-L-Arg)]n + L-Aspartate <=> ADP + Orthophosphate + this compound (R09592, EC 6.3.2.29)
* ATP + this compound + L-Arginine <=> ADP + Orthophosphate + [L-Asp(4-L-Arg)]n+1 (R09593, EC 6.3.2.30)

This compound is [L-Asp(4-L-Arg)]n-L-Asp.
KEGG compound C19710

Cross-references
* PubChem: 135626178
